FAM27E3 (Homo sapiens): relations recorded in Comparative Toxicogenomics Database

FAM27E3 is affected by Resveratrol [PMID 23557933]; acetylsalicylic acid [PMID 11906190]; acrylamide [PMID 32763439]; aflatoxin B1 [PMID 22100608]; all-trans-retinoic acid [PMID 33167477]; bis(2-ethylhexyl) phthalate [PMID 31163220]; cadmium atom [PMID 24376830, 35301059]; methyl methanesulfonate [PMID 23649840]; silicon dioxide [PMID 25895662]; tunicamycin [PMID 29453283]; valproic acid [PMID 29154799]; vorinostat [PMID 27188386].